Pathway figure: Insulin Resistance: From Mechanisms to Therapeutic Strategies
Paper: Insulin Resistance: From Mechanisms to Therapeutic Strategies. Shin-Hae Lee, et al. Diabetes Metab J. 2022 Jan;46(1):15-37. PMC8831809, F3
Text mining of the figure suggests these Homo sapiens genes: IRS1, CUX1, SART3, AKT1, PTK2B, OGT, GFPT1, GFPT2, ATP8A2, HK1, GCK, HK2, HK3, GP2, GYS1, GYS2, GNAS, CPT1A, CPT2, CHPT1

Caption: Hexosamine biosynthesis pathway (HBP) in insulin resistance. In HBP, fructose-6-phosphate (F-6-P) is converted to glucosamine-6-phosphate (Glucosamine-6-P) by glutamine:fructose-6-phosphate amidotransferase (GFAT), and glucosamine-6-P is converted to uridine 5’-diphosphate N-acetylglucosamine (UDP-GlcNAc), which serves as the donor sugar nucleotide for the O-GlcNAcylation of lipids and proteins. O-GlcNAcylation could affect target proteins by regulating gene expressions or enzyme activities. Insulin signaling pathway components, mammalian uncoordinated-18c (Munc18-c), and forkhead box O1 (FOXO1) are modified with O-GlcNAc. PIP2, phosphatidylinositol-4,5-bisphosphate; PIP3, phosphatidylinositol-3,4,5-trisphosphate; IRS-1, insulin receptor substrate-1; PKB, protein kinase B; GSK3, glycogen synthase kinase 3; GSV, GLUT4 storage vesicle; GLUT4, glucose transporter type 4; GYS, glycogen synthease; OGT, O-GlcNAc transferase; OGA, O-GlcNAcase; ATP, adenosine triphosphate; PFK-1, phosphofructokinase 1; PDH, pyruvate dehydrogenase; NADH, reduced nicotinamide adenine dinucleotide; TCA, trichloroacetic acid.
